MDH1 (Homo sapiens): relations recorded in Comparative Toxicogenomics Database
Gene-to-gene relations here were derived automatically, often by joining two papers through a shared chemical. They need not mean that one gene acts on the other.

MDH1 has its expression controlled by NOG [PMID 27188386].
MDH1 has its state changed by ABCC1 [PMID 12018890, 23052202, 26598702]; AQP7 [PMID 11972053, 32406909]; AQP9 [PMID 11972053, 15336539, 16968895, 19100828, 19341753, 23563754 and 3 more]; AS3MT [PMID 28537708, 32406909]; CSF3 [PMID 22940758, 26598702]; CTSL [PMID 23968587, 32406909]; FLOT1 [PMID 22669515, 25895662]; FLOT2 [PMID 22669515, 25895662]; GSTO1 [PMID 16930657, 32406909]; OGA; PNP [PMID 12928150, 19248796, 32406909]; SLC2A1 [PMID 17064664, 26598702]; SLCO1B1 [PMID 16479312, 32406909].
MDH1 is affected by (-)-epigallocatechin 3-gallate [PMID 31195006]; 4,4'-sulfonyldiphenol [PMID 34186270]; 8-Br-cAMP [PMID 22079614]; Arsenic Trioxide [PMID 26598702]; Bisphenol B [PMID 34186270]; FR900359 [PMID 37730182]; Glucose [PMID 26811028]; arsenite(3-) [PMID 32406909]; artenimol; atrazine [PMID 22378314]; benzatropine [PMID 34122009]; bisphenol A [PMID 24909818, 25047013, 25181051, 30903817, 33221593, 34186270 and 2 more]; bisphenol F [PMID 34186270]; chloropicrin [PMID 26352163]; cisplatin [PMID 27392435]; clozapine [PMID 34122009]; cocaine [PMID 12629581]; copper(II) sulfate [PMID 19549813]; cyclosporin A [PMID 20106945, 21163907, 25562108]; dexamethasone [PMID 25047013]; dicrotophos [PMID 28302478]; dinophysistoxin 1 [PMID 28939011]; disodium selenite [PMID 18175754]; dorsomorphin [PMID 27188386]; doxorubicin [PMID 29803840].
MDH1 is affected by enzyme inhibitor [PMID 23301498]; formaldehyde [PMID 20655997]; hydrogen peroxide [PMID 18951874, 34581912]; isotretinoin [PMID 20436886]; ivermectin [PMID 32959892]; malic acid [PMID 26811028]; obeticholic acid [PMID 27939613]; oxaloacetic acid [PMID 26811028]; ozone [PMID 35430440]; paracetamol [PMID 29067470]; quercetin [PMID 19207037]; silicon dioxide [PMID 25895662]; theophylline [PMID 18951874]; trichostatin A [PMID 24935251, 27188386]; triclosan [PMID 30510588]; valproic acid [PMID 17292431, 19101580, 23179753, 25979313, 27188386, 29154799].
MDH1 is in a complex with G3BP1.